Pathway: CTP biosynthesis via de novo pathway
Organism: Streptococcus pyogenes serotype M12 (strain MGAS9429)

Class: Pyrimidine metabolism

Sub-pathway: UDP from UMP (UMPK route)
Step 1 of 1: Uridylate kinase, gene pyrH (MGAS9429_Spy0379), UniProt Q1JN32, EC 2.7.4.22
  UMP + ATP = UDP + ADP [RHEA:24400]
  Regulation: Allosterically activated by GTP. Inhibited by UTP.
  Location: Cytoplasm
  Evidence for the pathway: by sequence model

Sub-pathway: CTP from UDP
Step 2 of 2: CTP synthase, gene pyrG (MGAS9429_Spy1613), UniProt Q1JK23, EC 6.3.4.2
  UTP + L-glutamine + ATP + H2O = CTP + L-glutamate + ADP + phosphate + 2 H(+) [RHEA:26426]
  L-glutamine + H2O = L-glutamate + NH4(+) [RHEA:15889]
  UTP + NH4(+) + ATP = CTP + ADP + phosphate + 2 H(+) [RHEA:16597]
  Regulation: Allosterically activated by GTP, when glutamine is the substrate; GTP has no effect on the reaction when ammonia is the substrate. The allosteric effector GTP functions by stabilizing the protein conformation that binds the tetrahedral intermediate(s) formed during glutamine hydrolysis. Inhibited by the product CTP, via allosteric rather than competitive inhibition.
  Function: Catalyzes the ATP-dependent amination of UTP to CTP with either L-glutamine or ammonia as the source of nitrogen. Regulates intracellular CTP levels through interactions with the four ribonucleotide triphosphates.
  Evidence for the pathway: by sequence model
